A drug

[Properties]
- Formula: C6H13NO2
- Exact mass: 131.0946
- Mol weight: 131.17

[Efficacy]
- Supplement (this drug)

The drug described above: Leucine (USP)
KEGG drug D00030
Also called: L-Leucine (JP19)

[Classification]
- Risk category of Japanese OTC drugs > Third-class OTC drugs > Inorganic and organic chemicals > L-Leucine
- Drugs listed in the Japanese Pharmacopoeia > Chemicals

[Comment]
- Same as: C00123
- Product (mixture): D04958<JP>

[Cross-references]
- CAS: 61-90-5
- PubChem: 7847098
- ChEBI: 15603
- PDB-CCD: LEU[PDBj]
- LigandBox: D00030
- J-GLOBAL: J1.167C
